OR8D1: pathway-derived functional interactions
Reactome functional interaction network. Organism: Homo sapiens.

OR8D1 is functionally linked, without direction, to [same complex, shared input] GNAL, GNB1, GNG13.